Hh mutants abrogate ligand secretion

Organism: Homo sapiens
Source: Reactome R-HSA-5387390

Hh signaling is required for a number of developmental processes, and mutations that disrupt the normal processing and biogenesis of Hh ligand can result in neonatal abnormalities. SHH is one of a number of genes that have been associated with the congenital disorder holoprosencephaly, which causes abnormalities in brain and craniofacial development (Roessler et al, 2009; reviewed in Roessler and Muenke, 2011). SHH variants associated with the condition affect the autocatalytic processing of the precursor and dramatically impair the production of the secreted active Hh-Np, abrogating signaling (reviewed in Pan et al, 2013). Aberrant Hh signaling is also associated with gondal dysgenesis syndromes in which palmitoylation of DHH is abrogated by mutation of the acyltransferase HHAT (Callier et al, 2014).
PMID: 24784881, 23565096, 19603532, 20104595

Parent pathway: Diseases of signal transduction by growth factor receptors and second messengers
Child pathways:
- HHAT G278V doesn't palmitoylate Hh-Np
- Hh mutants are degraded by ERAD

Genes (sub-pathways included) (46): ADRM1, DERL2, DHH, ERLEC1, HHAT, IHH, OS9, PSMA1, PSMA2, PSMA3, PSMA4, PSMA5, PSMA6, PSMA7, PSMB1, PSMB2, PSMB3, PSMB4, PSMB5, PSMB6, PSMB7, PSMC1, PSMC2, PSMC3, PSMC4, PSMC5, PSMC6, PSMD1, PSMD11, PSMD12, PSMD13, PSMD14, PSMD2, PSMD3, PSMD6, PSMD7, PSMD8, RPS27A, SEL1L, SEM1, SHH, SYVN1, UBA52, UBB, UBC, VCP